Type: synthetic organic

Targets:
KCa2.2 [KCNN2] (inhibitor; pIC50 6.0; human; PMID 28925012, 29018164)
KCa2.3 [KCNN3] (channel blocker; pIC50 6.0; human; PMID 28925012)

Ligand: AP14145